Wnt1/Fzd-1/Beta-catenin signaling as a candidate regulatory circuit controlling mesencephalic DAergic neuron–astrocyte crosstalk
Uncovering novel actors in astrocyte–neuron crosstalk in Parkinson’s disease: the Wnt/β-catenin signaling cascade as the common final pathway for neuroprotection and self-repair. Bianca Marchetti, et al. Eur J Neurosci. ;37(10):1550-1563. PMC3660182, F3

Schematic illustration of Wnt1/Fzd-1/β-catenin signaling as a candidate regulatory circuit controlling mesencephalic DAergic neuron–astrocyte crosstalk. In the intact unlesioned midbrain, crosstalk between astrocytes and DA neurons represents a cardinal neuroprotective mechanism against inflammation, oxidative stress, and growth factor deprivation. This function appears to be of paramount importance for DAergic neurons, which are known to be particularly vulnerable to increased inflammation and oxidative stress. Astrocyte-derived Wnts, particularly Wnt1, via activation of Fzd-1 receptors, may contribute to maintain the integrity of DAergic neurons via blockade of GSK-3β-induced phosphorylation (P) and proteosomal degradation of the neuronal pool of β-catenin. Stabilized β-catenin can translocate into the nucleus, associate with a family of transcription factors, and regulate the expression of Wnt target genes involved in DAergic neuron survival. β-Catenin may also function as a pivotal defense molecule against oxidative stress, and can act as a co-activator for several nuclear receptors involved in the maintenance/protection of DA neurons. Crosstalk with upstream survival pathways converging to β-catenin stabilization can also be envisaged. Neurotoxic injury or increased oxidative load as a result of aging may antagonize Wnt/β-catenin signaling in DA ergich neurons by upregulating active GSK-3β, leading to β-catenin degradation and increased DAergic neuron vulnerability. Neuronal injury also triggers reactive astrocyte expression of a panel of growth and neurotrophic factors, anti-oxidant and neuroprotective mechanisms, among which astrocyte Wnt1 may function, via Fzd-1 receptors, as a vital component of the self-protective machinery of DAergic neurons, shifting the balance towards the programming of cell survival/neurorescue. From , with permission.

Candidate Mus musculus genes, from OCR of the figure and alias matching: da, Ctnnb1, Wnt1
